ABM1 (SGD:S000003869)
Organism: Saccharomyces cerevisiae S288C
Type: Gene Ontology causal activity model

Annotated activities:
- ABM1 has no recorded molecular function [no data found: GO_REF:0000015]
- ABM1 acts in microtubule cytoskeleton organization [mutant phenotype: PMID 10628851]
Other statements:
- ABM1 has no recorded location [no data found: GO_REF:0000015]